Left side:
- a triacylglycerol [triglyceride]: CHEBI:17855; formula C6H5O6R3, charge 0; SMILES [1*]C(=O)OCC(COC([3*])=O)OC([2*])=O
- all-trans-retinol: CHEBI:17336; formula C20H30O, charge 0; SMILES CC1=C(/C=C/C(C)=C/C=C/C(C)=C/CO)C(C)(C)CCC1
Right side:
- an all-trans-retinyl ester [all-trans-retinyl ester]: CHEBI:63410; formula C21H29O2R, charge 0; SMILES *C(=O)OC/C=C(C)/C=C/C=C(C)/C=C/C1=C(C)CCCC1(C)C
- a 1,2-diacylglycerol [1,2-diglyceride]: CHEBI:49172; formula C5H6O5R2, charge 0; SMILES [1*]C(=O)OCC(CO)OC([2*])=O
Reaction SMILES (left to right): [1*]C(=O)OCC(COC([3*])=O)OC([2*])=O.CC1=C(/C=C/C(C)=C/C=C/C(C)=C/CO)C(C)(C)CCC1>>*C(=O)OC/C=C(C)/C=C/C=C(C)/C=C/C1=C(C)CCCC1(C)C.[1*]C(=O)OCC(CO)OC([2*])=O
Status: preliminary, chemically balanced.

These participants make up RHEA:78063: a triacylglycerol + all-trans-retinol = an all-trans-retinyl ester + a 1,2-diacylglycerol
Specific form of: a triacylglycerol + all-trans-retinol = an all-trans-retinyl ester + a diacylglycerol (RHEA:44676)
